# Metabolism and Physiological Effects of Indolelactic Acid (SMP0126749, PW128353)

Organism: Homo sapiens
Category: Metabolite Pathway / Metabolic

## Description
Indolelactic acid (CAS: 1821-52-9) is a tryptophan metabolite found in human plasma, serum, and urine. Tryptophan is metabolized by two major pathways in humans, either through kynurenine or via a series of indoles, and some of its metabolites are known to be biologically active. Indolelactic acid is present in various amounts, significantly higher in umbilical fetal plasma than in maternal plasma in the protein-bound form. Indolelactic acid is also a microbial metabolite; urinary indole-3-lactate is produced by Clostridium sporogenes.Phenylalanine, tyrosine and tryptophan are all metabolized through the reductive pathway by the same enzymes. The first step is an aminotransferase reaction, probably catalysed by aromatic amino acid aminotransferase (Aat). The enzyme involved in indoleacetic acid production remains unknown, however, candidate genes in the genome include pyruvate:ferredoxin oxidoreductases B and C (PorB, CLOSPO_02262; PorC, CLOSPO_03792).

## Proteins
Aminotransferase; Oxidoreductase

## Genes in the diagram
FDF70_15780, rnfB

## Compounds and other labels in the diagram
Amino acid; indole-3-pyruvate; Indoleacetic acid; Indolelactic acid; L-Tryptophan

## References
PMID 26317986, PMID 34986597, PMID 29168502, PMID 20651948